# Benzonatate Drug Metabolism Action Pathway (PW144971)

Organism: Homo sapiens
Category: Drug Action

## Compounds and other labels in the diagram
Benzonatate